JUNB (Homo sapiens): relations recorded in PhosphoSitePlus

JUNB has its phosphorylation controlled by ABL1 [PMID 26217035]; GSK3B [PMID 17081983, 18452278, 18669648, 19651622, 19690332, 20068231 and 27 more]; MAPK8 [PMID 9889198, 18669648, 20068231, 21712546, 22617229, 23749302 and 2 more].